Relations of Homo sapiens L-cystine in Recon X, through Pathway Commons
These relations were computed from reaction records, so a cited paper may support only one of the underlying steps.

L-cystine is produced from L-cysteine [PMID 932033, 15189131, 18042542]; glutathione disulfide(2-) [PMID 932033, 15189131].
L-cystine is used to produce 3-disulfanyl-L-alanine [PMID 15189131]; L-cysteine [PMID 932033, 15189131, 18042542]; ammonium [PMID 15189131]; glutathione disulfide(2-) [PMID 932033, 15189131]; pyruvate [PMID 15189131].
L-cystine reacts with glutathionate(1-) [PMID 932033, 15189131].